homogalacturonan biosynthesis

Source: MetaCyc pathway diagram

Processes:
1. UDP-α-D-galacturonate + a homogalacturonan => UDP + a homogalacturonan
   catalysed by: α 1,4-galacturonosyltransferase [Golgi apparatus]
2. SAM + a homogalacturonan => H+ + methyl-esterified homogalacturonan + SAH
   catalysed by: pectin methyltransferase (inhibited by SAH, Cu2+, Zn2+, Ca2+, Fe3+, Mn2+); homogalacturonan methyltransferase (needs or is activated by a phosphatidylcholine, Mn2+, an L-1-phosphatidylethanolamine) (inhibited by Mg2+, GTP, ATP, Mn2+, a 1-phosphatidyl-1D-myo-inositol)

Identifier: PWY-1061
